Regulon: RbsR regulon
Species: Leuconostoc mesenteroides subsp. mesenteroides ATCC 8293
Database: RegPrecise 3
Biological process: Ribose utilization
Effector: Ribose
Regulator family: LacI
Regulator locus tag: LEUM_0795
Regulog: RbsR - Lactobacillaceae
Regulator type: Transcription factor
Regulation mode: repressor
Size: 2 genes in 2 operons
Method: comparative genomics reconstruction; positions are relative to the first gene's start codon

Regulated operons:
Operon rbsR
  Site: TTAGTAAAACGTTTAACCAA at -123 (score 6.6)
  rbsR (LEUM_0795): Transcriptional repressor of ribose utilization, LacI family
Operon rbsK
  Site: TTAGTAAAACGTTTAACCAA at -46 (score 6.6)
  rbsK (LEUM_0794): Ribokinase (EC 2.7.1.15)
